Causal activity model. Organism: Homo sapiens.

1. ubiquitin ligase complex scaffold activity, enabled by CUL3 [PMID 15601839]
   input: KCTD10 [PMID 30404837]
   occurs in: cytoplasm [PMID 27708159]
   part of: proteasome-mediated ubiquitin-dependent protein catabolic process [PMID 15601839]
   directly positively regulates (+) step 2 (KCTD10 ubiquitin-like ligase-substrate adaptor activity) [PMID 15601839]
2. ubiquitin-like ligase-substrate adaptor activity, enabled by KCTD10 [PMID 30404837]
   input: SLC7A11 [PMID 30404837]
   occurs in: cytoplasm [PMID 30404837]
   part of: proteasome-mediated ubiquitin-dependent protein catabolic process (part of positive regulation of ferroptosis) [PMID 30404837]
   directly positively regulates (+) step 3 (RBX1 ubiquitin protein ligase activity) [PMID 30404837]
3. ubiquitin protein ligase activity, enabled by RBX1 [PMID 11027288]
   input: SLC7A11 [PMID 30404837]
   occurs in: cytoplasm [PMID 34065512]
   part of: proteasome-mediated ubiquitin-dependent protein catabolic process [PMID 15601839]
   directly negatively regulates (-) step 5 (SLC7A11 cystine:glutamate antiporter activity) [PMID 11027288]
4. cysteine-type deubiquitinase activity, enabled by USP18 [PMID 30404837]
   input: SLC7A11 [PMID 30404837]
   occurs in: cytoplasm [PMID 30404837]
   part of: protein deubiquitination (part of negative regulation of ferroptosis) [PMID 30404837]
   directly positively regulates (+) step 5 (SLC7A11 cystine:glutamate antiporter activity) [PMID 30404837]
5. cystine:glutamate antiporter activity, enabled by SLC7A11 [PMID 11417227]
   occurs in: plasma membrane [PMID 40246981]
   part of: L-glutamate transmembrane transport (part of negative regulation of ferroptosis) [PMID 11133847]

Gene products: CUL3, KCTD10, RBX1, SLC7A11, USP18

Model: KCTD10-mediated degradation of SLC7A11 leading to regulation of ferroptosis (Human)